(2Z,4E)-2-hydroxy-6-oxo-6-phenoxyhexa-2,4-dienoate (cpd31903) in ModelSEED biochemistry

formula C12H9O5, charge -1, mass 233.2; SMILES O=C(/C=C/C=C(\O)C(=O)[O-])Oc1ccccc1; InChIKey WJHUWUBBCVIVJJ-BLQYPLODSA-M

MetaCyc CPD-18748

Formed in:
- Phenol + 2-pyrone-6-carboxylate => (2Z,4E)-2-hydroxy-6-oxo-6-phenoxyhexa-2,4-dienoate (rxn43244)
- O2 + diphenyl ether 2,3-diol => H+ + (2Z,4E)-2-hydroxy-6-oxo-6-phenoxyhexa-2,4-dienoate (rxn45212)